MNXR191692: 2-heptyl-4(1H)-quinolone synthase

Reaction: octanoyl-CoA (MNXM1093479) + 2-(hydroxylamino)benzoylacetate (MNXM163649) + H(+) (MNXM1) = 2-heptyl-4-hydroxyquinoline N-oxide (MNXM1364479) + CO2 (MNXM13) + CoA (MNXM727276) + H2O (WATER)
Mass and charge balanced.
EC numbers: 2.3.1.230 (2-heptyl-4(1H)-quinolone synthase)

The same reaction in each source database:
- MetaCyc RXN-17715: octanoyl-CoA + 2-(hydroxylamino)benzoylacetate + H+ => 2-heptyl-4-hydroxyquinoline N-oxide + coenzyme A + CO2 + H2O
- ModelSEED rxn47583: H+ + Octanoyl-CoA + 2-(hydroxylamino)benzoylacetate = H2O + CoA + CO2 + 2-Heptyl-4-hydroxyquinoline-N-oxide
